Drug: Grazoprevir (USAN)
KEGG drug D10639
Also called: Grazoprevir hydrate (JAN); Grazyna (TN)

[Properties]
* Formula: C38H50N6O9S. H2O
* Exact mass: 784.3466
* Mol weight: 784.92

[Efficacy]
* Antiviral, Protease inhibitor

[Targets]
* HCV NS3/4A protease

[Pathways of the targets]
* Viral genome structure (ko03230)
* Viral replication (ko03240)
* Hepatitis C (ko05160)

[Metabolism]
* Enzyme: CYP3A
* Transporter: ABCB1, SLCO1B1

[Interactions]
* CYP inhibition: CYP3A
* Transporter inhibition: ABCG2

[Class]
* Antiviral
* DG03198  Anti-HCV agent
* DG02001  HCV NS3/4A protease inhibitor
* Metabolizing enzyme substrate
* DG01633  CYP3A/CYP3A4 substrate
* Metabolizing enzyme inhibitor
* DG02852  CYP3A/CYP3A4 inhibitor
* Transporter substrate
* DG01665  ABCB1 substrate
* DG02856  SLCO1B1 substrate
* Transporter inhibitor
* DG02862  ABCG2 inhibitor

[Classification]
* Anatomical Therapeutic Chemical (ATC) classification > J ANTIINFECTIVES FOR SYSTEMIC USE > J05 ANTIVIRALS FOR SYSTEMIC USE > J05A DIRECT ACTING ANTIVIRALS > J05AP Antivirals for treatment of HCV infections > J05AP11 Grazoprevir
* Drug groups > Antiviral > DG03198  Anti-HCV agent > DG02001  HCV NS3/4A protease inhibitor > DG03051  Grazoprevir
* Drug groups > Metabolizing enzyme substrate > DG01633  CYP3A/CYP3A4 substrate > DG03051  Grazoprevir
* Drug groups > Metabolizing enzyme inhibitor > DG02852  CYP3A/CYP3A4 inhibitor > DG03051  Grazoprevir
* Drug groups > Transporter substrate > DG01665  ABCB1 substrate > DG03051  Grazoprevir
* Drug groups > Transporter substrate > DG02856  SLCO1B1 substrate > DG03051  Grazoprevir
* Drug groups > Transporter inhibitor > DG02862  ABCG2 inhibitor > DG03051  Grazoprevir
* Antimicrobials > Antivirals > Polyprotein cleavage inhibitor > HCV NS3/4A inhibitor
* New drug approvals in Japan [br08318.html] > Drugs with new active ingredients
* New drug approvals in the USA, Europe and Japan [br08328.html] > Approval dates by FDA, EMA and PMDA
* Drug metabolizing enzymes and transporters [br08309.html] > Drug metabolizing enzymes
* Drug metabolizing enzymes and transporters [br08309.html] > Drug transporters

[Comment]
* ATC code: J05AP11
* Chemical structure group: DG03051
* Product (mixture): D10778<US>

[Cross-references]
* CAS: 1350462-55-3
* PubChem: 254741600
